Ureidoacrylate (cpd21487) in ModelSEED biochemistry

formula C4H5N2O3, charge -1, mass 130.0; SMILES NC(=O)N/C=C\C(=O)[O-]; InChIKey JDSSVQWHYUVDDF-UPHRSURJSA-M

Synonyms: (2Z)-3-(carbamoylamino)prop-2-enoate; (Z)-3-ureidoacrylate; (Z)-3-Ureidoacrylate; (Z)-3-ureido-2-propenoate; 3-ureidoacrylate; ureidoacrylate anion

KEGG C20254; MetaCyc CPD0-2331; ChEBI 59891

Formed in:
- NADH + (Z)-3-Ureidoacrylate peracid => H2O + NAD + Ureidoacrylate (rxn16827)
- NADH + O2 + Uracil + FMNH2 => H2O + NAD + FMN + Ureidoacrylate (rxn50011)
- Uracil + FMN-N(5)-peroxide <=> H+ + Ureidoacrylate + FMN-N(5)-oxide (rxn55243)
Consumed in:
- H2O + Ureidoacrylate => H+ + Carbamate + Aminoacrylate (rxn16826, EC 3.5.1.110)
- H2O + H+ + Ureidoacrylate => CO2 + NH3 + Aminoacrylate (rxn51572)